Organism: Pseudomonas aeruginosa PAO1
Location: Cytoplasmic
General function: glycerol-3-phosphate metabolic process, oxidation-reduction process
Specific function: glycerol-3-phosphate dehydrogenase activity, oxidoreductase activity

Protein: probable FAD-dependent glycerol-3-phosphate dehydrogenase (PA3025); also called glpD2